Organism: Homo sapiens
Source: CORUM
Cell line: Sf9 cells
Purification: coimmunoprecipitation
Reference: PMID 25733868

Subunits (3):
- GNAI1 (G protein subunit alpha i1): Guanine nucleotide-binding protein G(i) subunit alpha-1
- GNB5 (G protein subunit beta 5): Guanine nucleotide-binding protein subunit beta-5
- GNG8 (G protein subunit gamma 8): Guanine nucleotide-binding protein G(I)/G(S)/G(O) subunit gamma-8

Complex: Heterotrimeric G protein complex (GNAI1, GNB5, GNG8)
Synonyms: GNAI1-GNB5-GNG8 complex; G protein alpha-beta-gamma trimer; G-protein alphai1-beta5-gamma8 complex
Functions: heterotrimeric G-protein complex; signal transduction; regulation of G protein-coupled receptor signaling pathway
